Growth Hormone Signaling Pathway with highlighted Glucose Uptake micropathway
Algorithmic Annotation of Functional Roles for Components of 3,044 Human Molecular Pathways. Maxim Sorokin, et al. Front Genet. 2021;12:617059. PMC7900570, F1

(A) Growth Hormone Signaling Pathway with highlighted Glucose Uptake micropathway. (B) Glucose Uptake micropathway obtained from Growth Hormone Signaling Pathway. (C) N+M values for all vertices of Growth Hormone Signaling Pathway graph. The vertices with maximal N+M values are highlighted in blue, these vertices are equal major node candidates and get Activator/Repressor Role (ARR) = 1. Different edge colors indicate edge attribute: green is for “activation,” red is for “inhibition.” Structure of the Growth Hormone Signaling Pathway is derived from Qiagen Pathway Central. Yellow vertices on panel 1A indicate micropathway Glucose Uptake within Growth Hormone Signaling Pathway.

Automatic matches of the figure's words to Homo sapiens gene names (unchecked): PTPN6, GHR, JAK2, IRS1, STAT3, IGF1R, STAT1, ELK1, SRF, PDK1, IGF1, IGF2
